Proline
Mus musculus, Comparative Toxicogenomics Database, MeSH D011392

Effects on cell and tissue processes:
- [arsenite affects amino acid metabolic process] which results in increased abundance of Proline, in Serum (PMID 38703806)
- [arsenite affects amino acid metabolic process] which results in increased abundance of Proline, in Lung (PMID 38703806)
- [Doxorubicin affects amino acid metabolic process] which affects the abundance of Proline, in Serum (PMID 36587877)
- [Doxorubicin affects amino acid metabolic process] which results in increased abundance of Proline, in Heart (PMID 36100043)
- fuzi drug herbal affects the reaction [[Doxorubicin affects amino acid metabolic process] which affects the abundance of Proline], in Serum (PMID 36587877)
- [fuzi drug herbal co-treated with Huang Qi] affects the reaction [[Doxorubicin affects amino acid metabolic process] which affects the abundance of Proline], in Serum (PMID 36587877)
- [[Glucose co-treated with imeglimin] affects amino acid metabolic process] which results in increased abundance of Proline, in Islets of Langerhans (PMID 40638403)
- H3B-120 inhibits the reaction [[arsenite affects amino acid metabolic process] which results in increased abundance of Proline], in Serum (PMID 38703806)
- H3B-120 inhibits the reaction [[arsenite affects amino acid metabolic process] which results in increased abundance of Proline], in Lung (PMID 38703806)
- [Pregnenolone Carbonitrile affects amino acid metabolic process] which results in increased abundance of Proline, in Serum (PMID 38971454)
- [sodium p-perfluorous nonenoxybenzene sulfonate affects amino acid metabolic process] which results in increased abundance of Proline, in Serum (PMID 35377151)
- [Tetrachlorodibenzodioxin affects amino acid metabolic process] which results in increased abundance of Proline, in Serum (PMID 38013089)
- [Carbon Tetrachloride results in increased peptidyl-proline hydroxylation] which results in increased hydroxylation of Proline, in Liver (PMID 36555680)
- Ivermectin inhibits the reaction [[Carbon Tetrachloride results in increased peptidyl-proline hydroxylation] which results in increased hydroxylation of Proline], in Liver (PMID 36555680)
- [Endosulfan affects proline metabolic process] which results in decreased abundance of Proline, in Serum (PMID 30502743)
- [endosulfan sulfate affects proline metabolic process] which results in decreased abundance of Proline, in Serum (PMID 30502743)
- [diosbulbin B results in increased response to chemical] which results in decreased abundance of Proline, in Liver (PMID 32148032)
